# S-(hydroxymethyl)glutathione synthase
KEGG ortholog K03396
Symbol: gfa
EC: 4.4.1.22

## Reactions catalysed
  Glutathione + Formaldehyde <=> S-(Hydroxymethyl)glutathione (R06982)

## Pathways
  Methane metabolism (map00680)
  Metabolic pathways (map01100)
  Microbial metabolism in diverse environments (map01120)
  Carbon metabolism (map01200)

## Functional classification
  Enzymes > 4. Lyases > 4.4  Carbon-sulfur lyases > 4.4.1  Carbon-sulfur lyases (only sub-subclass identified to date) > 4.4.1.22  S-(hydroxymethyl)glutathione synthase

## Cross-references
  GO: 0051907

## References
  Goenrich M et al. A glutathione-dependent formaldehyde-activating enzyme (Gfa) from Paracoccus denitrificans detected and purified via two-dimensional proton exchange NMR spectroscopy. J Biol Chem 277:3069-72 (2002) doi:10.1074/jbc.C100579200
